# C1b-C8x:*-*:C5a+C6a-C8y+C8y; C5a-C8y:*-*:C1b+C2b+O5a-C8x+C8x+O1a; C6a-C8y:O6a+*-*+C8y:C1b+O6a-C8x+O1a; C6a-C8y:O6a+*-*+C8y:C2c+O6a-C8y+O1a
KEGG reaction class RC02671 (atom-type changes at the reaction centre, the different atoms and the matched atoms)

## Substrate-product pairs
6-Chlorobenzene-1,2,4-triol / 2-Chloromaleylacetate

## Reactions
6-Chlorobenzene-1,2,4-triol + Oxygen <=> 2-Chloromaleylacetate (R05153)
